Reaction: 7 diphosphate + (2Z,6Z,10Z,14Z,18Z,22Z,26Z,30Z,34E)-decaprenyl diphosphate = 7 isopentenyl diphosphate + (2Z,6E)-farnesyl diphosphate
Mass and charge balanced.

The same reaction in each source database:
- MetaCyc: (2Z,6E)-farnesyl diphosphate + 7 3-methylbut-3-en-1-yl diphosphate => mono-trans,octa-cis-decaprenyl diphosphate + 7 diphosphate
- Rhea: (2Z,6E)-farnesyl diphosphate + 7 isopentenyl diphosphate = (2Z,6Z,10Z,14Z,18Z,22Z,26Z,30Z,34E)-decaprenyl diphosphate + 7 diphosphate
- ModelSEED: 7 Isopentenyldiphosphate + (2Z,6E)-Farnesyl diphosphate = 7 PPi + 7 H+ + (2Z,6Z,10Z,14Z,18Z,22Z,26Z,30Z,34E)-Decaprenyl diphosphate

Names: (2Z,6E)-farnesyl-diphosphate:isopentenyl-diphosphate farnesylcistransferase (adding 7 isopentenyl units); (2Z,6Z,10Z,14Z,18Z,22Z,26Z,30Z,34E)-decaprenyl diphosphate synthase; R09244; Rv2361c; trans,polycis-decaprenyl diphosphate synthase
EC numbers: 2.5.1.86 (trans,polycis-decaprenyl diphosphate synthase)
Source identifiers: MetaCyc RXN-11023, Rhea 47096, ModelSEED rxn16106
MetaNetX MNXR196241
